ATP:N-acetyl-D-glucosamine 6-phosphotransferase
KEGG reaction R01201

Equation
ATP + N-Acetyl-D-glucosamine <=> ADP + N-Acetyl-D-glucosamine 6-phosphate

Compounds
* ATP (C00002, C10H16N5O13P3)
* ADP (C00008, C10H15N5O10P2)
* N-Acetyl-D-glucosamine (C00140, C8H15NO6)
* N-Acetyl-D-glucosamine 6-phosphate (C00357, C8H16NO9P)

Substrate-product pairs
* ATP / ADP (RC00002)
* N-Acetyl-D-glucosamine / N-Acetyl-D-glucosamine 6-phosphate (RC00017)

Pathways
* Amino sugar and nucleotide sugar metabolism (map00520)
* Metabolic pathways (map01100)
* Biosynthesis of nucleotide sugars (map01250)

Modules
* UDP-GlcNAc biosynthesis, GlcNAc => UDP-GlcNAc (M01003)

Enzymes
* N-acetylglucosamine kinase (EC 2.7.1.59)

Orthologs
* N-acetylglucosamine kinase (NAGK, K00884): human NAGK; Arabidopsis AT1G30540
* N-acetylglucosamine kinase (nagK, K28207): E. coli nagK
* N-acetylmuramate/N-acetylglucosamine kinase (murK, K28208)

Cross-references
* RHEA: 17420
